L-tryptophan biosynthesis in Pseudomonas putida (strain W619)

Class: Amino-acid biosynthesis

Sub-pathway: L-tryptophan from chorismate
Step 2 of 5: Anthranilate phosphoribosyltransferase, gene trpD (PputW619_4782), UniProt B1JE35, EC 2.4.2.18
  N-(5-phospho-beta-D-ribosyl)anthranilate + diphosphate = 5-phospho-alpha-D-ribose 1-diphosphate + anthranilate [RHEA:11768]
  Cofactors: Mg(2+)
  Function: Catalyzes the transfer of the phosphoribosyl group of 5-phosphorylribose-1-pyrophosphate (PRPP) to anthranilate to yield N-(5'-phosphoribosyl)-anthranilate (PRA).
  Evidence for the pathway: by sequence model
Step 3 of 5: N-(5'-phosphoribosyl)anthranilate isomerase, gene trpF (PputW619_1556), UniProt B1J538, EC 5.3.1.24
  N-(5-phospho-beta-D-ribosyl)anthranilate = 1-(2-carboxyphenylamino)-1-deoxy-D-ribulose 5-phosphate [RHEA:21540]
  Evidence for the pathway: by sequence model
Step 4 of 5: Indole-3-glycerol phosphate synthase, gene trpC (PputW619_4781), UniProt B1JE34, EC 4.1.1.48
  1-(2-carboxyphenylamino)-1-deoxy-D-ribulose 5-phosphate + H(+) = (1S,2R)-1-C-(indol-3-yl)glycerol 3-phosphate + CO2 + H2O [RHEA:23476]
  Evidence for the pathway: by sequence model
Step 5 of 5: Tryptophan synthase alpha chain, gene trpA (PputW619_0100), UniProt B1J4B0, EC 4.2.1.20
  (1S,2R)-1-C-(indol-3-yl)glycerol 3-phosphate + L-serine = D-glyceraldehyde 3-phosphate + L-tryptophan + H2O [RHEA:10532]
  Evidence for the pathway: by sequence model
Step 5 of 5: Tryptophan synthase beta chain, gene trpB (PputW619_0101), UniProt B1J4B1, EC 4.2.1.20
  (1S,2R)-1-C-(indol-3-yl)glycerol 3-phosphate + L-serine = D-glyceraldehyde 3-phosphate + L-tryptophan + H2O [RHEA:10532]
  Cofactors: pyridoxal 5'-phosphate
  Evidence for the pathway: by sequence model
